compound 1u [PMID: 30245402]
Type: synthetic organic

Targets:
1. Plasmodium falciparum histone deacetylase 1 [HDAC1] (pIC50 8.4; plasmodium falciparum 3d7; [3H]-hypoxanthine incorporation; PMID 30245402)
2. Plasmodium falciparum histone deacetylase 1 (pIC50 9.0; plasmodium falciparum dd2; [3H]-hypoxanthine incorporation; PMID 30245402)
3. Plasmodium falciparum histone deacetylase 1 (pIC50 7.6; plasmodium berghei; P. berghei Luciferase liver stage assay; PMID 30245402)